Pathway: glycerophospholipid metabolism
Organism: Streptococcus pneumoniae (strain CGSP14)

Class: Membrane lipid metabolism

Member: Glycerol-3-phosphate dehydrogenase [NAD(P)+], gene gpsA (SPCG_2057), UniProt B2IN10, EC 1.1.1.94
  dihydroxyacetone phosphate + NADH + H(+) => sn-glycerol 3-phosphate + NAD(+) [RHEA:11092]
  dihydroxyacetone phosphate + NADPH + H(+) => sn-glycerol 3-phosphate + NADP(+) [RHEA:11096]
  Location: Cytoplasm
  Function: Catalyzes the reduction of the glycolytic intermediate dihydroxyacetone phosphate (DHAP) to sn-glycerol 3-phosphate (G3P), the key precursor for phospholipid synthesis.
  Evidence for the pathway: by sequence model
